Pathway: acetyl-CoA biosynthesis
Organism: Chromobacterium violaceum (strain ATCC 12472 / DSM 30191 / JCM 1249 / CCUG 213 / NBRC 12614 / NCIMB 9131 / NCTC 9757 / MK)

Class: Metabolic intermediate biosynthesis

Sub-pathway: acetyl-CoA from acetate
Step 1 of 2: Acetate kinase, gene ackA (CV_1531), UniProt Q7NXU5, EC 2.7.2.1
  acetate + ATP = acetyl phosphate + ADP [RHEA:11352]
  Cofactors: Mg(2+), Mn(2+)
  Location: Cytoplasm
  Function: Catalyzes the formation of acetyl phosphate from acetate and ATP. Can also catalyze the reverse reaction.
  Evidence for the pathway: by sequence model
